Inamrinone ethylenelactate
KEGG drug D02084
Also called: Amrinone ethylenelactate; Inocor (TN)

[Properties]
- Formula: C10H9N3O. (C3H6O3)x

[Efficacy]
- Cardiotonic, Phosphodiesterase 3 inhibitor

[Targets]
- PDE3

[Pathways of the targets]
- Purine metabolism (hsa00230)
- cGMP-PKG signaling pathway (hsa04022)
- cAMP signaling pathway (hsa04024)
- Apelin signaling pathway (hsa04371)

[Class]
- Cardiovascular agent
- DG01703  Cardiotonic
- DG01757  Amrinone type cardiotonic
- DG01507  Phosphodiesterase III inhibitor
- DG01757  Amrinone type cardiotonic

[Classification]
- Anatomical Therapeutic Chemical (ATC) classification > C CARDIOVASCULAR SYSTEM > C01 CARDIAC THERAPY > C01C CARDIAC STIMULANTS EXCL. CARDIAC GLYCOSIDES > C01CE Phosphodiesterase inhibitors > C01CE01 Amrinone
- Drug groups > Cardiovascular agent > DG01703  Cardiotonic > DG01757  Amrinone type cardiotonic > DG00228  Amrinone
- Drug groups > Cardiovascular agent > DG01507  Phosphodiesterase III inhibitor > DG01757  Amrinone type cardiotonic > DG00228  Amrinone
- Target-based classification of drugs > Enzymes > Hydrolases (EC3) > Phosphodiesterases > PDE3

[Comment]
- Amrinone derivative
- ATC code: C01CE01
- Chemical structure group: DG00228

[Cross-references]
- CAS: 75898-90-7
- PubChem: 7849145
- ChEBI: 34536
- LigandBox: D02084
- J-GLOBAL: J2.203.833H
